AT3G26430, GDSL esterase/lipase (Arabidopsis thaliana)

Lipid-related gene in the LIPID MAPS Proteome Database (LMP010299). Gene ID 822247. UniProt Q9LIN2.

EC Number: 3.1.1.-
Similarity: Belongs to the 'GDSL' lipolytic enzyme family. {ECO:0000305}.
Subcellular Location: Secreted {ECO:0000305}.
GO function: lipase activity (IDA)
GO process: lipid catabolic process (IEA)
GO component: extracellular region (IEA)
Domains: Lipase, GDSL